Organism: Pseudomonas aeruginosa PAO1
Location: Cytoplasmic
General function: folic acid-containing compound biosynthetic process
Specific function: 2-amino-4-hydroxy-6-hydroxymethyldihydropteridine diphosphokinase activity

Protein: hypothetical protein (PA0583)